SPSB1: innate immunity interactions
Curated in InnateDB. Organism: Homo sapiens.

- CUL5 physically interacts with SPSB1 (physical interaction). anti tag coimmunoprecipitation, kidney cell line, PMID 15601820
- RNF7 physically interacts with SPSB1 (physical interaction). anti tag coimmunoprecipitation, kidney cell line, PMID 15601820
- SPSB1 interacts with ELAVL1 (physical association; SPSB1 rna). anti bait coimmunoprecipitation, epithelial cell, cervical cancer cell line, PMID 19322201
- TCEB1 physically interacts with SPSB1 (physical interaction). anti tag coimmunoprecipitation, kidney cell line, PMID 15601820; two hybrid, PMID 19159283
- TCEB2 physically interacts with SPSB1 (physical interaction). anti tag coimmunoprecipitation, kidney cell line, PMID 15601820